EC 2.8.1.16: L-aspartate semialdehyde sulfurtransferase (BRENDA)
MetaCyc pathways: L-methionine biosynthesis IV

Protein in Methanocaldococcus jannaschii: MJ0100 (Q57564) [Lucas 2008, Allen 2015]
Natural substrates and products in Methanocaldococcus jannaschii: hydrogen sulfide + L-aspartate 4-semialdehyde + 2 reduced ferredoxin [iron-sulfur] cluster + 2 H+ -> L-homocysteine + H2O + 2 oxidized ferredoxin [iron-sulfur] cluster [Allen 2015]
Subunits in Methanocaldococcus jannaschii: dimer (dynamic light scattering, isolated CBS-domain pair, residues 381-509) [Lucas 2008]
Molecular weight in Methanocaldococcus jannaschii: 26000 Da (recombinant CBS-domain pair, residues 381-509) [Lucas 2008]
Crystal structure in Methanocaldococcus jannaschii: structure of the isolated CBS-domain pair, residues 381-509, both native and selenomethionine-substituted protein. Space group P212121, unit cell parameters a 80.9, b 119.5, c 173.3 A [Lucas 2008]
Cloning in Methanocaldococcus jannaschii: expression of the CBS-domain pair, residues 381-509 in Escherichia coli [Lucas 2008]
Names used in Methanocaldococcus jannaschii: MJ0100 [Lucas 2008, Allen 2015]

Protein in Methanosarcina acetivorans: MA_1821 (Q8TPT4) [Allen 2015, Rauch 2017]
Natural substrates and products in Methanosarcina acetivorans: hydrogen sulfide + L-aspartate 4-semialdehyde + 2 reduced ferredoxin [iron-sulfur] cluster + 2 H+ -> L-homocysteine + H2O + 2 oxidized ferredoxin [iron-sulfur] cluster [Allen 2015]
Function in Methanosarcina acetivorans: physiological function (a high frequency of persulfidation is found at conserved cysteines. Active-site persulfide formation in vivo may be linked with catalytic activity) [Rauch 2017]
Names used in Methanosarcina acetivorans: MA1821 [Allen 2015, Rauch 2017]; MA_1821 [Allen 2015, Rauch 2017]

Protein in Methanocaldococcus jannaschii ATCC 43067: MJ0100 (Q57564) [Lucas 2008, Allen 2015]
Natural substrates and products in Methanocaldococcus jannaschii ATCC 43067: hydrogen sulfide + L-aspartate 4-semialdehyde + 2 reduced ferredoxin [iron-sulfur] cluster + 2 H+ -> L-homocysteine + H2O + 2 oxidized ferredoxin [iron-sulfur] cluster [Allen 2015]

Protein in Methanosarcina acetivorans DSM 2834: MA_1821 (Q8TPT4) [Allen 2015, Rauch 2017]
Natural substrates and products in Methanosarcina acetivorans DSM 2834: hydrogen sulfide + L-aspartate 4-semialdehyde + 2 reduced ferredoxin [iron-sulfur] cluster + 2 H+ -> L-homocysteine + H2O + 2 oxidized ferredoxin [iron-sulfur] cluster [Allen 2015]

References:
[Lucas 2008] Lucas, M.; Kortazar, D.; Astigarraga, E.; Fernandez, J.A.; Mato, J.M.; Martinez-Chantar, M.L.; Martinez-Cruz, L.A. Purification, crystallization and preliminary X-ray diffraction analysis of the CBS-domain pair from the Methanococcus jannaschii protein MJ0100 (2008), Acta Crystallogr. Sect. F, 64, 936-941 .
[Allen 2015] Allen, K.; Miller, D.; Rauch, B.; Perona, J.; White, R. Homocysteine is biosynthesized from aspartate semialdehyde and hydrogen sulfide in methanogenic archaea (2015), Biochemistry, 54, 3129-3132 .
[Rauch 2017] Rauch, B.J.; Klimek, J.; David, L.; Perona, J.J. Persulfide formation mediates cysteine and homocysteine biosynthesis in Methanosarcina acetivorans (2017), Biochemistry, 56, 1051-1061 .